# GATA5 (GATA binding protein 5)

Organism: Homo sapiens
Source: TRRUST v2
Content: regulatory links found by sentence-based text mining and checked by hand

Targets, direction not stated (1):
- SLC5A1 (solute carrier family 5 member 1): PMID 18656622
